Cardiac assessment screening pathway for patient with no history of cardiac disease
AASLD AST Practice Guideline on Adult Liver Transplantation: Candidate Evaluation. Lorna Dove, et al. Hepatology. 2025 Dec 17;NA(NA). PMC13070310, F3

Potential cardiac assessment screening pathway for patient with no history of cardiac disease. (adapted from Cheng et al)*Dyslipidemia, history of hypertension, chronic kidney disease, left ventricular hypertrophy, family history of premature CHD, active or past tobacco use, and coronary artery calcification score >0
